14 reactions in ModelSEED biochemistry, ordered through shared intermediates.

1. CoA + H+ + Homocitrate <=> H2O + Acetyl-CoA + 2-Oxoglutarate
  acetyl-CoA:2-oxoglutarate C-acetyltransferase (thioester-hydrolysing, carboxymethyl forming), rxn00202; EC 2.3.3.14, 4.1.3.21; dG'0 8.3 +/- 0.7 kcal/mol (eQuilibrator)
2. 2-Oxoglutarate + L-2-Aminoadipate <=> L-Glutamate + 2-Oxoadipate
  L-2-aminoadipate:2-oxoglutarate aminotransferase, rxn01423; EC 2.6.1.39; dG'0 -0.2 +/- 0.0 kcal/mol (openTECR)
3. L-Glutamate + N2-Acetyl-L-aminoadipate semialdehyde <=> 2-Oxoglutarate + N2-Acetyl-L-lysine
  RXN-5184.c, rxn04659; EC 2.6.1.-; dG'0 0.1 +/- 0.5 kcal/mol (eQuilibrator)
4. H2O + N2-Acetyl-L-lysine <=> Acetate + L-Lysine
  RXN-5185.c, rxn04660; EC 3.5.1.-; dG'0 -2.4 +/- 0.6 kcal/mol (eQuilibrator)
5. NAD + Homoisocitrate <=> NADH + CO2 + 2-Oxoadipate
  (1R,2S)-1-hydroxybutane-1,2,4-tricarboxylate:NAD+ oxidoreductase (decarboxylating), rxn01419; EC 1.1.1.286, 1.1.1.87
6. Homocitrate <=> H2O + cis-Homoaconitate
  2-Hydroxybutane-1,2,4-tricarboxylate hydro-lyase, rxn02466; EC 4.2.1.114; dG'0 1.6 +/- 0.5 kcal/mol (eQuilibrator)
7. Homoisocitrate <=> H2O + cis-Homoaconitate
  Homoisocitrate hydro-lyase, rxn03034; EC 4.2.1.114, 4.2.1.36; dG'0 -0.4 +/- 0.8 kcal/mol (eQuilibrator)
8. ATP + N2-Acetyl-L-aminoadipate <=> ADP + N2-Acetyl-L-aminoadipyl-delta-phosphate
  N2-acetyl-L-aminoadipate kinase, rxn04657; EC 2.7.2.-; dG'0 5.3 +/- 0.4 kcal/mol (eQuilibrator)
9. NADPH + H+ + N2-Acetyl-L-aminoadipyl-delta-phosphate <=> NADP + Phosphate + N2-Acetyl-L-aminoadipate semialdehyde
  RXN-5183.c, rxn04658; EC 1.2.1.-; dG'0 -2.7 +/- 0.4 kcal/mol (eQuilibrator)
10. ATP + L-2-Aminoadipate + alpha-Aminoadipate carrier protein LysW <=> ADP + Phosphate + H+ + LysW-gamma-L-alpha-aminoadipate
  LysW:L-2-aminoadipate ligase (ADP-forming), rxn16617; EC 6.3.2.-, 6.3.2.43
11. ATP + LysW-gamma-L-alpha-aminoadipate <=> ADP + LysW-gamma-L-alpha-aminoadipyl 6-phosphate
  ATP:LysW-gamma-L-alpha-aminoadipate 6-phosphotransferase, rxn16618; EC 2.7.2.-, 2.7.2.a
12. NADPH + H+ + LysW-gamma-L-alpha-aminoadipyl 6-phosphate <=> NADP + Phosphate + LysW-gamma-L-alpha-aminoadipate 6-semialdehyde
  LysW-gamma-L-alpha-aminoadipate 6-semialdehyde:NADP+ 6-oxidoreductase (phosphorylating), rxn16619; EC 1.2.1.-, 1.2.1.ag
13. L-Glutamate + LysW-gamma-L-alpha-aminoadipate 6-semialdehyde <=> 2-Oxoglutarate + LysW-gamma-L-lysine
  LysW-gamma-L-lysine:2-oxoglutarate 6-aminotransferase, rxn16620; EC 2.6.1.-, 2.6.1.ah
14. H2O + LysW-gamma-L-lysine <=> L-Lysine + alpha-Aminoadipate carrier protein LysW
  LysW-gamma-L-lysine carboxypeptidase, rxn16621; EC 3.5.1.ai

These steps belong to the MetaCyc pathway L-lysine biosynthesis V.
Classes: L-lysine Biosynthesis; Proteinogenic Amino Acid Biosynthesis; Amino Acid Biosynthesis